Ligand: F2RL1
Organism: Homo sapiens
Protein name: Proteinase-activated receptor 2

Receptors in cell-cell communication lists:
1. ATP2A2 (Sarcoplasmic/endoplasmic reticulum calcium ATPase 2): listed by Cellinker (via LIANA)
2. F2R (Proteinase-activated receptor 1): listed by Cellinker (via LIANA)
3. PRNP (Alternative prion protein): listed by Cellinker (via LIANA)